Transport systems of one family in the Transporter Classification Database (Putative transport proteins).

Knob-associated histidine-rich protein, KAHRP, of 634 aas and 1 N-terminal TMS; plays a role in the transport of PfEMP1 from the P. falciparum cell to the RBC membrane (Knuepfer et al. 2005).
Example: KAHRP of Plasmodium falciparum
Proteins: P09346 - Knob-associated histidine-rich protein - Plasmodium falciparum (isolate FCR-3 / Gambia) - 2 TMS - Secreted; K9KG67 - Erythrocyte membrane protein 1 - Plasmodium falciparum - 1 TMS

Knob-associated His-rich protein of 659 aa
Example: KAHP of Plasmodium vivax
Protein: KMZ89317.1 - knob-associated His-rich protein - Plasmodium vivax Brazil I

Uncharacterized protein of 917 aas and 1 N-terminal TMS
Example: UP of Plasmodium knowlesi
Protein: OTN67612.1 - Uncharacterized protein PKNOH_S05370300 - Plasmodium knowlesi - 1 TMS

Erythrocyte-binding antigen 175, EBA-175, of 1435 aas and possibly two TMSs, N- and C-terminal. It may bind to human erythrocytes via glycophorin A (TC# 8.A.168.1.1) (Jaskiewicz et al. 2019). Binding of EBA-175 is dependent on sialic acid residues of the O-linked glycans. EBA-175 may act as bridge between erythrocytes and merozoites (Camus and Hadley 1985).
Example: EBA-175 of Plasmodium falciparum
Protein: P19214 - Erythrocyte-binding antigen 175 - Plasmodium falciparum (isolate Camp / Malaysia)

The entry described above is The Plasmodium falciparum virulence factor trafficking system (PfVFTS) Family (TC 9.B.367).